Network: ALG7 deficiency in N-glycan precursor biosynthesis
KEGG network element N00666, Homo sapiens
Type: Variant

## Definition
P-Dol -- ALG7*

## Steps
1) The mutant ALG7* (DPAGT1*) fails to act on P-Dol (Dolichyl phosphate).

## Variants
- 1798v1  ALG7 deficiency

## Metabolites
- Dolichyl phosphate (C00110)

## Genes
- ALG7; dolichyl-phosphate N-acetylglucosaminephosphotransferase 1 (GeneID 1798)

## Network maps
- N-Glycan biosynthesis (nt06015)

## Pathways
- N-Glycan biosynthesis (hsa00510)

## Diseases
- Congenital disorders of glycosylation type I (H00118)

## References
- Wu X et al. Deficiency of UDP-GlcNAc:Dolichol Phosphate N-Acetylglucosamine-1 Phosphate Transferase (DPAGT1) causes a novel congenital disorder of Glycosylation Type Ij. Hum Mutat 22:144-50 (2003) doi:10.1002/humu.10239
